MNXR193768: Kdo2-lipid IVA acyltransferase

Reaction: alpha-Kdo-(2->4)-alpha-Kdo-(2->6)-lipid IVA (P. gingivalis) + O-(S-hexadecanoylpantetheine-4'-phosphoryl)-L-serine residue = P. gingivalis Kdo2-lipid A (penta-acylated, bis-phosphorylated) + a soluble [acyl-carrier protein]
Mass and charge balanced.
EC numbers: 2.3.1.241 (Kdo2-lipid IVA acyltransferase)

The same reaction in each source database:
- MetaCyc RXN-22250: a palmitoyl-[acp] + alpha-Kdo-(2->4)-alpha-Kdo-(2->6)-lipid IVA (P. gingivalis) => P. gingivalis Kdo2-lipid A (penta-acylated, bis-phosphorylated) + a soluble [acyl-carrier protein]
